Pyrroline-5-carboxylate reductase (gene P5CR2, UniProt Q4W8W1, HMDBP03153)

Organism: Homo sapiens
Type: enzyme
General function: Involved in oxidoreductase activity
Specific function: L-proline + NAD(P)(+) = 1-pyrroline-5- carboxylate + NAD(P)H

Associated metabolites:
L-Proline (PMID 17139284, 17016423)

Gene Ontology:
Function: pyrroline-5-carboxylate reductase activity; catalytic activity; oxidoreductase activity, acting on the ch-nh group of donors, nad or nadp as acceptor; oxidoreductase activity, acting on the ch-nh group of donors; oxidoreductase activity
Process: metabolic process; oxidation reduction; proline biosynthetic process; proline metabolic process; glutamine family amino acid metabolic process; cellular metabolic process; cellular amino acid metabolic process; cellular amino acid and derivative metabolic process